MNXR159078: 5-keto-4-deoxyuronate isomerase

Reaction: 2,5-Diketo-3-deoxy-D-gluconate (MNXM1092892) = 4-Deoxy-L-threo-5-hexosulose uronate (MNXM1092923)
Not balanced or not checked.

The same reaction in each source database:
- BiGG KDUI (5-keto-4-deoxyuronate isomerase): 2,5-Diketo-3-deoxy-D-gluconate = 4-Deoxy-L-threo-5-hexosulose uronate
